Reaction: Aldehydes (MNXM491164) + NADP(+) (MNXM5) + H2O (WATER) = Carboxylates (MNXM496984) + NADPH (MNXM738702)
Not balanced or not checked.

The same reaction in each source database:
- ModelSEED: H2O + NADP + Aldehydes = NADPH + 2 H+ + Carboxylates

Names: aldehyde dehydrogenase (NADP+); ALDEHYDE-DEHYDROGENASE-NADP+-RXN.c; NADP-acetaldehyde dehydrogenase; NADP-dependent aldehyde dehydrogenase; aldehyde dehydrogenase (NADP); aldehyde:NADP+ oxidoreductase; aldehyde dehydrogenase (NADP(+))
EC numbers: 1.2.1.4 (aldehyde dehydrogenase (NADP(+)))
Source identifiers: ModelSEED rxn19116
MetaNetX MNXR175285
